# alpha-Tocopherol
Organism: Mus musculus

Receptors in cell-cell communication lists:
1. Npc1l1 (NPC1-like intracellular cholesterol transporter 1): listed by MEBOCOST; metabolite receptor
2. Scarb1 (Scavenger receptor class B member 1): listed by MEBOCOST; metabolite receptor